11-epi-PGF2a (cpd03548) in ModelSEED biochemistry

formula C20H33O5, charge -1, mass 353.0; SMILES CCCCC[C@H](O)/C=C/[C@@H]1[C@@H](C/C=C\CCCC(=O)[O-])[C@@H](O)C[C@@H]1O; InChIKey PXGPLTODNUVGFL-ZWAKLXPCSA-M

Synonyms: (5Z,13E,15S)-9a,11ss,15-trihydroxyprosta-5,13-dien-1-oate; (5Z,13E,15S)-9alpha,11beta,15-trihydroxyprosta-5,13-dien-1-oate; 11-epi-PGF2alpha; 11-epi-Prostaglandin F2a; 11-epi-Prostaglandin F2alpha; 11-epi-prostaglandin F2alpha; 11beta-PGF2; 11beta-prostaglandin F2

KEGG C05959; MetaCyc CPD-24636; ChEBI 85173

Consumed in:
- 11-epi-PGF2a => 2 H+ + Prostaglandin D2 (rxn02017, EC 1.1.1.188)
- NADP + 11-epi-PGF2a <=> NADPH + H+ + Prostaglandin D2 (rxn11966, EC 1.1.1.188)
- 11-epi-PGF2a => 13,14-dihydro-15-oxo-PGF2alpha (rxn60107)